12,13(S)-EOT (cpd02846) in ModelSEED biochemistry

formula C18H27O3, charge -1, mass 291.0; SMILES CC/C=C\C[C@@H]1O/C1=C\C=C/CCCCCCCC(=O)[O-]; InChIKey YZBZORUZOSCZRN-DCUPSMFCSA-M

Synonyms: (9Z)-(13S)-12,13-epoxyoctadeca-9,11,15-trienoate; (9Z)-(13S)-12,13-Epoxyoctadeca-9,11,15-trienoate; (9Z,11Z)-11-{(3S)-3-[(2Z)-pent-2-en-1-yl]oxiran-2-ylidene}undec-9-enoate; (9Z,13S,15Z)-12,13-epoxyoctadeca-9,11,15-trienoate; (9Z,13S,15Z)-12,13-epoxyoctadeca-9,11,15-trienoic acid; (9Z,15Z)-(13S)-12,13-Epoxyoctadeca-9,11,15-trienoate; (9Z,15Z)-(13S)-12,13-Epoxyoctadeca-9,11,15-trienoic acid; (9Z,15Z)-(13S)-12,13-epoxyoctadeca-9,11,15-trienoate

KEGG C04672; MetaCyc CPD-728; ChEBI 134055

Formed in:
- 13(S)-HPOT => H2O + 12,13(S)-EOT (rxn07653, EC 4.2.1.92)
- 12,13(S)-EOT [outside] <=> 12,13(S)-EOT [inside] (rxn29355)
Consumed in:
- 12,13(S)-EOT => 12-OPDA (rxn02442, EC 5.3.99.6)